# Chromonar hydrochloride (USAN)
KEGG drug D01812
Also called: Carbocromen hydrochloride (JAN)

[Properties]
- Formula: C20H27NO5. HCl
- Exact mass: 397.1656
- Mol weight: 397.893

[Efficacy]
- Vasodilator (coronary)

[Classification]
- Anatomical Therapeutic Chemical (ATC) classification > C CARDIOVASCULAR SYSTEM > C01 CARDIAC THERAPY > C01D VASODILATORS USED IN CARDIAC DISEASES > C01DX Other vasodilators used in cardiac diseases > C01DX05 Carbocromen

[Comment]
- ATC code: C01DX05
- Chemical structure group: DG00234

[Cross-references]
- CAS: 655-35-6
- PubChem: 7848874
- ChEBI: 31354
- LigandBox: D01812
- NIKKAJI: J2.207.618C
